HPCA
Organism: Homo sapiens

Complexes listed under this subunit:
1. HPCA x2 [PDB; PDB:5m6c, PDB:5g58, PDB:5g4p]